TGFB signaling pathway
Functional Expression of P-glycoprotein and Organic Anion Transporting Polypeptides at the Blood-Brain Barrier: Understanding Transport Mechanisms for Improved CNS Drug Delivery?. Wazir Abdullahi, et al. AAPS J. ;19(4):931-939. PMC5505261, F3

The TGF-β signaling pathway. At the BBB, TGF-β signaling is mediated by two distinct receptors designated ALK-1 and ALK-5. Activation of ALK-1 by binding of BMP-9 triggers phosphorylation of Smads 1, 5, and 8, while activation of ALK-5 via TGF-β, triggers phosphorylation of Smads 2 and 3. Once phosphorylated, these Smad signal-transducing proteins bind to the common Smad (i.e., Smad4) and form a complex that translocate into the nucleus and regulate transcription of target genes

Automatic matches of the figure's words to Homo sapiens gene names (unchecked): GDF2, ACVRL1, ALK, SLPI, SMAD1, SMAD4, SMAD5, SMAD6, SMAD7, SMAD9, SMAD2, SMAD3, CREBBP, EIF4E, OPN1LW, PAG1, PCBP4, TF
